MNXR172955: isocitrate dehydrogenase (NADP(+))

Reaction: Enzyme-Ligand-Inhibitor complex (MNXM1100142) = IDH1 (MNXM1100238) + NADPH (MNXM738702) + 2,6-Bis-((1H-imidazol-1-yl)methyl)-4-(2,4,4-trimethylpentan-2-yl)-phenol (MNXM819792)
Not balanced or not checked.
EC numbers: 1.1.1.42 (isocitrate dehydrogenase (NADP(+)))

The same reaction in each source database:
- SABIO-RK 15187: NADPH + IDH1 + 2,6-Bis-((1H-imidazol-1-yl)methyl)-4-(2,4,4-trimethylpentan-2-yl)-phenol = Enzyme-Ligand-Inhibitor complex
